CLIC2: pathway-derived functional interactions
Reactome functional interaction network. Organism: Homo sapiens.

- CLIC2 inhibits (-) [inhibition] ASPH, CALM3, FKBP1B, RYR1, RYR2, RYR3, TRDN.
- CLIC2 inhibits (-) and is acted on by [activation, inhibition] SRI.
- CLIC2 is acted on by [expression control] STAT1.